MNXR159140: Lecithin-Cholesterol Acyltransferase, Formation of 1-1-Lignocericylglycerophosphocholine (24:0)

Reaction: Cholesterol ester (from FULLR2) + 1-tetracosanoyl-sn-glycero-3-phosphocholine = cholesterol + phosphatidylcholine(1+)
Not balanced or not checked.

The same reaction in each source database:
- BiGG LCAT50e (Lecithin-Cholesterol Acyltransferase, Formation of 1-1-Lignocericylglycerophosphocholine (24:0)): Cholesterol ester (from FULLR2) + 1-Lignocericylglycerophosphocholine (24:0), Lysopc A C24 = Chsterol c + Phosphatidylcholine (homo sapiens)
